Pathway figure: Conserved and differential networks for the proteins in the PI3K-AKT kinase pathway between breast and ovarian cancer cell lines computed using a Bayesian FDR set to 0.10
Paper: BAYESIAN SPARSE GRAPHICAL MODELS FOR CLASSIFICATION WITH APPLICATION TO PROTEIN EXPRESSION DATA. Veerabhadran Baladandayuthapani, et al. Ann Appl Stat. ;8(3):1443-1468. PMC4523298, F3
Possible Homo sapiens genes, matched automatically to the figure's text: EGFR, MCAM, JUN, PTEN, MT-CO2, MGMT

Caption: Conserved and differential networks for the proteins in the PI3K-AKT kinase pathway between breast and ovarian cancer cell lines computed using a Bayesian FDR set to 0.10. In the conserved network (top panel), the red (green) lines between the proteins indicate a negative (positive) correlation between the proteins. In the differential network (bottom row), the blue lines between the proteins indicate a relationship that was significant in the ovarian cancer cell lines but not in the breast cancer cell lines; the orange lines between the proteins indicate a relationship in the breast cancer cell lines but not in the ovarian cancer cell lines. The thickness of the edges corresponds to the strength of the associations, with stronger associations having greater thickness.
